UMP biosynthesis via de novo pathway in Thermotoga neapolitana (strain ATCC 49049 / DSM 4359 / NBRC 107923 / NS-E)

Class: Pyrimidine metabolism

Sub-pathway: (S)-dihydroorotate from bicarbonate
Step 1 of 3: Carbamoyl phosphate synthase large chain, gene carB (CTN_0111), UniProt B9KB91, EC 6.3.4.16, 6.3.5.5
  hydrogencarbonate + L-glutamine + 2 ATP + H2O = carbamoyl phosphate + L-glutamate + 2 ADP + phosphate + 2 H(+) [RHEA:18633]
  hydrogencarbonate + NH4(+) + 2 ATP = carbamoyl phosphate + 2 ADP + phosphate + 2 H(+) [RHEA:18029]
  Cofactors: Mg(2+), Mn(2+)
  Evidence for the pathway: by sequence model

Sub-pathway: UMP from orotate
Step 1 of 2: Orotate phosphoribosyltransferase, gene pyrE (CTN_0337), UniProt B9KBW7, EC 2.4.2.10
  orotidine 5'-phosphate + diphosphate = orotate + 5-phospho-alpha-D-ribose 1-diphosphate [RHEA:10380]
  Cofactors: Mg(2+)
  Function: Catalyzes the transfer of a ribosyl phosphate group from 5-phosphoribose 1-diphosphate to orotate, leading to the formation of orotidine monophosphate (OMP).
  Evidence for the pathway: by sequence model
